Apoptosis In The Ear (SPIKE map) (part 1 of 3)

Organism: Homo sapiens

Cell death in inner ear tissues is an important mechanism leading to hearing impairment. Studies have shown that members of several protein families such as superoxide dismutases (SODs), Bcl-2, caspases (Casp) and calpains (Calp) contribute substantially to cell death in the inner ear. Reactive oxygen species (ROS) play an important role in hair cell survival and in the induction of apoptosis. The most important line of antioxidative defence systems against ROS and particularly the superoxide anion radicals are the enzymes of the SOD family. The Bcl-2 protein family regulates the cell intrinsic apoptotic pathway. Caspases and calpains are important factors for the initiation and execution of cell death in the inner ear. Calpains are calcium-activated cysteine proteases, which in an intact cell exist in an inactive form. Calpains are involved in apoptosis because of their ability to cleave and thus activate several proteins that regulate progression of apoptosis, including caspases. Inhibitors of calpains were found to protect auditory sensory cells from hypoxia-induced cell and tissue damage. All these proteins and the interactions between them and other proteins create an intricate network, as is shown in the HEarSpike map.

Compartments: SPIKE_cell

Species
- Active_JUN: GeneID 3725
- Active_STAT3: GeneID 6774
- Active_TXN: GeneID 7295
- Active_STAT1: GeneID 6772
- Active_HGF: GeneID 3082
- Active_CCL2: GeneID 6347
- Active_TXNRD1: GeneID 7296
- Active_XIAP: GeneID 331
- Active_CCL3: GeneID 6348
- Active_GADD45B: GeneID 4616
- Active_HRK: GeneID 8739
- Active_CRADD: GeneID 8738
- Active_NQO1: GeneID 1728
- Active_ATF2: GeneID 1386
- Active_SIX1: GeneID 6495
- Active_PDGFRB: GeneID 5159
- Active_CD19: GeneID 930
- Active_DACH2: GeneID 117154
- Active_HIF1A: GeneID 3091
- Active_ATOH1: GeneID 474
- Active_IKBKB: GeneID 3551
- Active_FOXI1: GeneID 2299
- Active_BMF: GeneID 90427
- Active_ENDOG: GeneID 2021
- Active_MYC: GeneID 4609
- Active_FGF20: GeneID 26281
- Active_GATA3: GeneID 2625
- Active_TGFB1: GeneID 7040
- Active_VDR: GeneID 7421
- Active_GADD45A: GeneID 1647
- Active_BARHL1: GeneID 56751
- Active_ID3: GeneID 3399
- Active_BDNF: GeneID 627
- Active_BCL2L11: GeneID 10018
- Active_NFE2L2: GeneID 4780
- Active_MET: GeneID 4233
- Active_CCND1: GeneID 595
- Active_BCL2: GeneID 596
- Active_PDGFA: GeneID 5154
- Active_TRAF4: GeneID 9618
- Active_BCL2L2: GeneID 599
- Active_BCL2L1: GeneID 598
- Active_FOXO3: GeneID 2309
- Active_PROX1: GeneID 5629
- Active_MIR433: GeneID 574034
- Active_APC: GeneID 324
- Active_MCL1: GeneID 4170
- Active_TRPM2: GeneID 7226
- Active_PAX8: GeneID 7849
- Active_CASP9: GeneID 842
- Active_MAX: GeneID 4149
- Active_HES5: GeneID 388585
- Active_CASP8: GeneID 841
- Active_EPO: GeneID 2056
- Active_CASP7: GeneID 840
- Active_PRKCA: GeneID 5578
- Active_SHC1: GeneID 6464
- Active_NOTCH1: GeneID 4851
- Active_TNF: GeneID 7124
- Active_ICAM1: GeneID 3383
- Active_CDK1: GeneID 983
- Active_FGF3: GeneID 2248
- Active_FGF2: GeneID 2247
- Active_MIRLET7B: GeneID 406884
- Active_BAD: GeneID 572
- Active_BAK1: GeneID 578
- Active_SOX9: GeneID 6662
- Active_PDCD1: GeneID 5133
- Active_PAX2: GeneID 5076
- Active_PAX5: GeneID 5079
- Active_BID: GeneID 637
- Active_SOD2: GeneID 6648
- Active_MAP2K3: GeneID 5606
- Active_BIK: GeneID 638
- Active_NOS2: GeneID 4843
- Active_MAP2K1: GeneID 5604
- Active_BAX: GeneID 581
- Active_ID2: GeneID 3398
- Active_KEAP1: GeneID 9817
- Active_GFI1: GeneID 2672
- Active_MAP2K6: GeneID 5608
- Active_RB1: GeneID 5925
- Active_CASP6: GeneID 839
- Active_CASP1: GeneID 834
- Active_SKP2: GeneID 6502
- Active_CASP3: GeneID 836
- Active_CASP2: GeneID 835
- Active_LFNG: GeneID 3955
- Active_FGF10: GeneID 2255
- Active_MAPK3: GeneID 5595
- Active_LGALS3: GeneID 3958
- Active_EPOR: GeneID 2057
- Active_SMAD2: GeneID 4087
- Active_MAPK1: GeneID 5594
- Active_DACH1: GeneID 1602
- Active_HRAS: GeneID 3265
- Active_WNT1: GeneID 7471
- Active_MIR17: GeneID 406952
- Active_EGR1: GeneID 1958
- Active_MIR16-1: symbol Active_MIR16_1; GeneID 406950
- Active_EGFR: GeneID 1956
- Active_CDKN2A: GeneID 1029
- Active_CDKN1C: GeneID 1028
- Active_DLX5: GeneID 1749
- Active_CDKN1B: GeneID 1027
- Active_POU4F3: GeneID 5459
- Active_CDKN1A: GeneID 1026
- Active_EGF: GeneID 1950
- Active_CTNNB1: GeneID 1499
- Active_CDKN2D: GeneID 1032
- Active_TUB: GeneID 7275
- Active_OTX2: GeneID 5015
- Active_OTX1: GeneID 5013
- Active_AR: GeneID 367
- Active_GABPA: GeneID 2551
- Active_SRC: GeneID 6714
- Active_GCLM: GeneID 2730
- Active_BMP4: GeneID 652
- Active_GHR: GeneID 2690
- Active_CDK4: GeneID 1019
- Active_TP53: GeneID 7157
- Active_HMOX1: GeneID 3162
- Active_FAS: GeneID 355
- Active_EYA1: GeneID 2138
- Active_FOS: GeneID 2353
- Active_TLR2: GeneID 7097
- Active_NTRK2: GeneID 4915
- Active_HMX3: GeneID 340784
- Active_PARP1: GeneID 142
- Active_NTRK3: GeneID 4916
- Active_AKT1: GeneID 207
- Active_AKT2: GeneID 208
- Active_AKT3: GeneID 10000
- Active_MIR18A: GeneID 406953
- Active_MIR18B: GeneID 574033
- Active_MIR20B: GeneID 574032
- Active_MIR106A: GeneID 406899
- Active_MIR20A: GeneID 406982
- Active_MIR93: GeneID 407050
- Active_MIR106B: GeneID 406900
- Active_ARAF: GeneID 369
- Active_BRAF: GeneID 673
- Active_RAF1: GeneID 5894
- Active_PAX1: GeneID 5075
- Active_PAX9: GeneID 5083
- Active_PAX7: GeneID 5081
- Active_PAX6: GeneID 5080
- Active_PAX3: GeneID 5077
- Active_PAX4: GeneID 5078
- Active_MAP2K2: GeneID 5605
- Active_NRAS: GeneID 4893
- Active_KRAS: GeneID 3845
- Active_NAIP: GeneID 4671
- Active_BIRC2: GeneID 329
- Active_BIRC3: GeneID 330
- Active_BIRC5: GeneID 332
- Active_BIRC6: GeneID 57448
- Active_BIRC7: GeneID 79444
- Active_BIRC8: GeneID 112401
- Active_MIR199A1: GeneID 406976
- Active_MIR199A2: GeneID 406977
- Active_MIR101-1: symbol Active_MIR101_1; GeneID 406893
- Active_MIR101-2: symbol Active_MIR101_2; GeneID 406894
- Active_BBC3: GeneID 27113
- Active_PMAIP1: GeneID 5366
- Active_BNIP3: GeneID 664
- Active_MAPK11: GeneID 5600
- Active_MAPK12: GeneID 6300
- Active_MAPK13: GeneID 5603
- Active_MAPK14: GeneID 1432
- Active_MIR221: GeneID 407006
- Active_MIR222: GeneID 407007
- Active_MIR1-1: symbol Active_MIR1_1; GeneID 406904
- Active_MIR1-2: symbol Active_MIR1_2; GeneID 406905
- Active_FGF6: GeneID 2251
- Active_FGF5: GeneID 2250
- Active_FGF1: GeneID 2246
- Active_FGF4: GeneID 2249
- Active_CASP10: GeneID 843
- Active_FOXO1: GeneID 2308
- Active_FOXO4: GeneID 4303
- Active_NTRK1: GeneID 4914
- Active_E2F1: GeneID 1869
- Active_E2F2: GeneID 1870
- Active_FGFR1: GeneID 2260
- Active_FGFR4: GeneID 2264
- Active_FGFR2: GeneID 2263
- Active_FGFR3: GeneID 2261
- Active_NGF: GeneID 4803
- Active_NTF3: GeneID 4908
- Active_NTF4: GeneID 4909
- Active_MAPK8: GeneID 5599
- Active_MAPK9: GeneID 5601
- Active_MAPK10: GeneID 5602
- DNA repair: symbol DNA_repair; fixed
- DNA fragmentation: symbol DNA_fragmentation; fixed
- Inflammatory response: symbol Inflammatory_response; fixed
- Apoptosis - one of the ways to control development: symbol Developmental_regulation; fixed
- cytosk. stability: symbol cytosk_stability; fixed
- Active_Cdk activating kinase [nucleoplasm]: symbol Active_CAK
- Active_SCF-SKP2 ubiquitin ligasse: symbol Active_SCF_SKP2
- Active_Caseine Kinase 2: symbol Active_CK2
- Active_Ternary Complex Factor: symbol Active_TCF
- Active_Nuclear factor kappa-B: symbol Active_NFkB
- Active_Cyclin E - CDK2: symbol Active_CycE_Cdk2
- Active_IFN-Stimulated gene factor 3: symbol Active_ISGF3
- Active_AP-1 JUN:FOS: symbol Active_AP_1_I
- Active_DDB1-CUL4A E3-ubiquitination complex: symbol Active_DDB1_CUL4A
- Active_MAX-MYC: symbol Active_Max_Myc; GeneID 4149; GeneID 4609
- Active_platelet-derived growth factor receptor: symbol Active_PDGFR; GeneID 5159
- Active_TNFR1-TNF ALPHA: symbol Active_TNFR1_TNF_ALPHA; GeneID 7124
- Active_NF-Y (trimer) transcription factor: symbol Active_NF_Y
- Active_APAF1-CASP9 precursor: symbol Active_apoptosome; GeneID 842
- Active_Hypoxia-inducible factor-1: symbol Active_HIF_1; GeneID 3091
- Active_TCF-BETA CATENIN: symbol Active_TCF_BETA_CATENIN
- Akt: GeneID 207; GeneID 208; GeneID 10000
- mir_17: GeneID 406953; GeneID 574033; GeneID 574032; GeneID 406899; GeneID 406982; GeneID 407050; GeneID 406900; GeneID 406952
- RAF: GeneID 369; GeneID 673; GeneID 5894
- Paired axial (PAX): symbol PAX; GeneID 5075; GeneID 5083; GeneID 7849; GeneID 5081; GeneID 5080; GeneID 5079; GeneID 5077; GeneID 5076
- MEK: GeneID 5604; GeneID 5605
- Ras: GeneID 3265; GeneID 4893; GeneID 3845
- IAP/Birc family: symbol IAP_fam; GeneID 4671; GeneID 329; GeneID 330; GeneID 331; GeneID 332; GeneID 57448; GeneID 79444; GeneID 112401
- mir_199a: GeneID 406976; GeneID 406977
- mir_101: GeneID 406893; GeneID 406894
- BH3 family: symbol BH3_fam; GeneID 637; GeneID 10018; GeneID 638; GeneID 572; GeneID 8739; GeneID 27113; GeneID 5366; GeneID 90427
- p38 MAPK: symbol p38; GeneID 5600; GeneID 6300; GeneID 5603; GeneID 1432
- mir_221: GeneID 407006; GeneID 407007
- mir_1: GeneID 406904; GeneID 406905
- fibroblast growth factors: symbol FGF; GeneID 2251; GeneID 2248; GeneID 2250; GeneID 2247; GeneID 2246; GeneID 2249; GeneID 26281; GeneID 2255
- initiator caspases: symbol caspases_initiator; GeneID 841; GeneID 842; GeneID 835; GeneID 843
- forkhead box prteins: symbol Foxos; GeneID 2308; GeneID 2309; GeneID 4303
- Executioner caspases: symbol Caspases_effector; GeneID 836; GeneID 839; GeneID 840
- neurotrophic tyrosine kinase receptor: symbol TrkA_B; GeneID 4915; GeneID 4914; GeneID 4916
- E2F transcriptional activators: symbol E2F_transcriptional_activators; GeneID 1869; GeneID 1870
- fibroblast growth factor receptors: symbol FGFR; GeneID 2260; GeneID 2264; GeneID 2263; GeneID 2261
- nerve growth factors: symbol NGFs; GeneID 4803; GeneID 4908; GeneID 4909; GeneID 627
- JNK1-3: symbol JNK; GeneID 5599; GeneID 5601; GeneID 5602
- NonActive_CASP7: GeneID 840
- NonActive_FOXO3: GeneID 2309
- NonActive_Nuclear factor kappa-B: symbol NonActive_NFkB
- NonActive_BCL2L1: GeneID 598
- NonActive_HRAS: GeneID 3265
- NonActive_CASP3: GeneID 836
- NonActive_CASP9: GeneID 842
- NonActive_CTNNB1: GeneID 1499
- NonActive_MCL1: GeneID 4170
- NonActive_MET: GeneID 4233
- NonActive_BCL2: GeneID 596
- NonActive_BID: GeneID 637
- NonActive_BAX: GeneID 581
- NonActive_BAK1: GeneID 578
- NonActive_Cyclin E - CDK2: symbol NonActive_CycE_Cdk2
- NonActive_FGF2: GeneID 2247
- NonActive_CCND1: GeneID 595
- NonActive_BAD: GeneID 572
- NonActive_PARP1: GeneID 142
- NonActive_EGFR: GeneID 1956
- NonActive_HES5: GeneID 388585
- NonActive_ATOH1: GeneID 474
- NonActive_FGF20: GeneID 26281
- NonActive_CDK4: GeneID 1019
- NonActive_MYC: GeneID 4609
- NonActive_NOS2: GeneID 4843
- NonActive_SIX1: GeneID 6495
- NonActive_MAP2K1: GeneID 5604
- NonActive_CDKN1A: GeneID 1026
- NonActive_TXNRD1: GeneID 7296
- NonActive_TXN: GeneID 7295
- NonActive_GABPA: GeneID 2551
- NonActive_MAPK1: GeneID 5594
- NonActive_MAPK3: GeneID 5595
- NonActive_SHC1: GeneID 6464
- NonActive_ENDOG: GeneID 2021
- NonActive_MAX: GeneID 4149
- NonActive_FGF10: GeneID 2255
- NonActive_BIK: GeneID 638
- NonActive_HIF1A: GeneID 3091
- NonActive_BCL2L2: GeneID 599
- NonActive_CASP8: GeneID 841
- NonActive_CASP2: GeneID 835
- NonActive_CASP6: GeneID 839
- NonActive_XIAP: GeneID 331
- NonActive_DLX5: GeneID 1749
- NonActive_Caseine Kinase 2: symbol NonActive_CK2
- NonActive_PAX2: GeneID 5076
- NonActive_PAX8: GeneID 7849
- NonActive_NOTCH1: GeneID 4851
- NonActive_SOX9: GeneID 6662
- NonActive_TCF-BETA CATENIN: symbol NonActive_TCF_BETA_CATENIN
- NonActive_SMAD2: GeneID 4087
- NonActive_BMP4: GeneID 652
- NonActive_FGF3: GeneID 2248
- NonActive_HMX3: GeneID 340784
- NonActive_GATA3: GeneID 2625
- NonActive_NFE2L2: GeneID 4780
- NonActive_EPOR: GeneID 2057
- NonActive_MAPK11: GeneID 5600
- NonActive_MAPK12: GeneID 6300
- NonActive_MAPK13: GeneID 5603
- NonActive_MAPK14: GeneID 1432
- NonActive_EGR1: GeneID 1958
- NonActive_CDKN1B: GeneID 1027
- NonActive_CDKN1C: GeneID 1028
- NonActive_BDNF: GeneID 627
- NonActive_ARAF: GeneID 369
- NonActive_BRAF: GeneID 673
- NonActive_RAF1: GeneID 5894
- NonActive_FOXO1: GeneID 2308
- NonActive_FOXO4: GeneID 4303
- NonActive_IKBKB: GeneID 3551
- NonActive_ATF2: GeneID 1386
- NonActive_STAT3: GeneID 6774
- NonActive_JUN: GeneID 3725
- NonActive_MAP2K2: GeneID 5605
- NonActive_FGFR1: GeneID 2260
- NonActive_FGFR4: GeneID 2264
- NonActive_FGFR2: GeneID 2263
- NonActive_FGFR3: GeneID 2261
- NonActive_NTRK2: GeneID 4915
- NonActive_NTRK1: GeneID 4914
- NonActive_NTRK3: GeneID 4916
- mRNA_VDR: GeneID 7421
- mRNA_GADD45B: GeneID 4616
- mRNA_TRPM2: GeneID 7226
- mRNA_GHR: GeneID 2690
- mRNA_EPO: GeneID 2056
- mRNA_APC: GeneID 324
- mRNA_GCLM: GeneID 2730
- mRNA_HMOX1: GeneID 3162
- mRNA_EGR1: GeneID 1958
- mRNA_NQO1: GeneID 1728
- mRNA_CCL3: GeneID 6348
- mRNA_NOS2: GeneID 4843
- mRNA_TGFB1: GeneID 7040
- mRNA_PDGFA: GeneID 5154
- mRNA_CDK4: GeneID 1019
- mRNA_CDKN1A: GeneID 1026
- mRNA_CDK1: GeneID 983
- mRNA_CCND1: GeneID 595
- mRNA_CDKN1B: GeneID 1027
- mRNA_TRAF4: GeneID 9618
- mRNA_MYC: GeneID 4609
- mRNA_FAS: GeneID 355
- mRNA_CDKN2A: GeneID 1029
- mRNA_LFNG: GeneID 3955
- mRNA_OTX2: GeneID 5015
- mRNA_HMX3: GeneID 340784
- mRNA_DLX5: GeneID 1749
- mRNA_OTX1: GeneID 5013
- mRNA_MET: GeneID 4233
- mRNA_BCL2: GeneID 596
- mRNA_TNF: GeneID 7124
- mRNA_BCL2L1: GeneID 598
- mRNA_DACH1: GeneID 1602
- mRNA_DACH2: GeneID 117154
- mRNA_RB1: GeneID 5925
- mRNA_BDNF: GeneID 627
- mRNA_POU4F3: GeneID 5459
- mRNA_GFI1: GeneID 2672
- mRNA_BAX: GeneID 581
- mRNA_BARHL1: GeneID 56751
- mRNA_CDKN1C: GeneID 1028
- mRNA_ATOH1: GeneID 474
- mRNA_GADD45A: GeneID 1647
- mRNA_ID3: GeneID 3399
- mRNA_CCL2: GeneID 6347
- mRNA_ICAM1: GeneID 3383
- mRNA_TP53: GeneID 7157
- mRNA_PDGFRB: GeneID 5159
- mRNA_PDCD1: GeneID 5133
- mRNA_CD19: GeneID 930
- mRNA_PAX2: GeneID 5076
- mRNA_EYA1: GeneID 2138
- mRNA_SIX1: GeneID 6495
- mRNA_CASP1: GeneID 834
- mRNA_HES5: GeneID 388585
- mRNA_BMP4: GeneID 652
- mRNA_TLR2: GeneID 7097
- mRNA_LGALS3: GeneID 3958
- mRNA_EGFR: GeneID 1956
- mRNA_HGF: GeneID 3082
- mRNA_FGF3: GeneID 2248
- mRNA_MIR17: GeneID 406952
- mRNA_BID: GeneID 637
- mRNA_CASP6: GeneID 839
- mRNA_FOS: GeneID 2353
- mRNA_ID2: GeneID 3398
- mRNA_SOD2: GeneID 6648

Reactions
1. Cdk activating kinase [nucleoplasm]_containment: (nothing) => Active_Cdk activating kinase [nucleoplasm]
2. SCF-SKP2 ubiquitin ligasse_containment: (nothing) => Active_SCF-SKP2 ubiquitin ligasse
3. Caseine Kinase 2_containment: (nothing) => Active_Caseine Kinase 2
4. Ternary Complex Factor_containment: (nothing) => Active_Ternary Complex Factor
5. Nuclear factor kappa-B_containment: (nothing) => Active_Nuclear factor kappa-B
6. Cyclin E - CDK2_containment: (nothing) => Active_Cyclin E - CDK2
7. IFN-Stimulated gene factor 3_containment: (nothing) => Active_IFN-Stimulated gene factor 3
8. AP-1 JUN:FOS_containment: (nothing) => Active_AP-1 JUN:FOS
9. DDB1-CUL4A E3-ubiquitination complex_containment: (nothing) => Active_DDB1-CUL4A E3-ubiquitination complex
10. MAX-MYC_containment: Active_MAX + Active_MYC <=> Active_MAX-MYC
11. platelet-derived growth factor receptor_containment: Active_PDGFRB <=> Active_platelet-derived growth factor receptor
12. TNFR1-TNF ALPHA_containment: Active_TNF <=> Active_TNFR1-TNF ALPHA
13. NF-Y (trimer) transcription factor_containment: (nothing) => Active_NF-Y (trimer) transcription factor
14. APAF1-CASP9 precursor_containment: Active_CASP9 <=> Active_APAF1-CASP9 precursor
15. Hypoxia-inducible factor-1_containment: Active_HIF1A <=> Active_Hypoxia-inducible factor-1
16. TCF-BETA CATENIN_containment: (nothing) => Active_TCF-BETA CATENIN
17. Regulation_of_CASP1_on_Inflammatory response_using_Indirect: Inflammatory response => Inflammatory response
   catalyst: Active_CASP1
18. Regulation_of_CASP1_on_CASP7_using_Proteolytic Processing (degradation): NonActive_CASP7 => Active_CASP7
   catalyst: Active_CASP1
19. Regulation_of_AR_on_FOXO3_using_Physical Interaction (conformational transition): NonActive_FOXO3 => Active_FOXO3
   inhibitor: Active_AR
20. Regulation_of_CASP3_on_NFkB_using_Proteolytic Processing (degradation): NonActive_Nuclear factor kappa-B => Active_Nuclear factor kappa-B
   inhibitor: Active_CASP3
21. Regulation_of_BMF_on_BCL2L1_using_Physical Interaction (conformational transition): NonActive_BCL2L1 => Active_BCL2L1
   inhibitor: Active_BMF
22. Regulation_of_SRC_on_HRAS_using_N/A: NonActive_HRAS => Active_HRAS
   catalyst: Active_SRC
23. Regulation_of_XIAP_on_CASP3_using_Ubiquitination (ubiquitination): NonActive_CASP3 => Active_CASP3
   inhibitor: Active_XIAP
24. Regulation_of_XIAP_on_CASP9_using_Physical Interaction (conformational transition): NonActive_CASP9 => Active_CASP9
   inhibitor: Active_XIAP
25. Regulation_of_CASP3_on_CTNNB1_using_Proteolytic Processing (degradation): NonActive_CTNNB1 => Active_CTNNB1
   inhibitor: Active_CASP3
26. Regulation_of_BMF_on_MCL1_using_Physical Interaction (conformational transition): NonActive_MCL1 => Active_MCL1
   inhibitor: Active_BMF
27. Regulation_of_HGF_on_MET_using_Physical Interaction (conformational transition): NonActive_MET => Active_MET
   catalyst: Active_HGF
28. Regulation_of_BMF_on_BCL2_using_Physical Interaction (conformational transition): NonActive_BCL2 => Active_BCL2
   inhibitor: Active_BMF
29. Regulation_of_TNFR1-TNF ALPHA_on_BID_using_Physical Interaction (conformational transition): NonActive_BID => Active_BID
   catalyst: Active_TNFR1-TNF ALPHA
30. Regulation_of_CASP2_on_BID_using_Proteolytic Processing (degradation): NonActive_BID => Active_BID
   catalyst: Active_CASP2
31. Regulation_of_BAX_on_BAX_using_Physical Interaction (conformational transition): NonActive_BAX => Active_BAX
   catalyst: Active_BAX
32. Regulation_of_MCL1_on_BAK1_using_Physical Interaction (conformational transition): NonActive_BAK1 => Active_BAK1
   inhibitor: Active_MCL1
33. Regulation_of_CDKN1A_on_CycE-Cdk2_using_Physical Interaction (conformational transition): NonActive_Cyclin E - CDK2 => Active_Cyclin E - CDK2
   inhibitor: Active_CDKN1A
34. Regulation_of_CASP3_on_CASP7_using_Proteolytic Processing (degradation): NonActive_CASP7 => Active_CASP7
   catalyst: Active_CASP3
35. Regulation_of_CASP1_on_FGF2_using_Physical Interaction (conformational transition): NonActive_FGF2 => Active_FGF2
   catalyst: Active_CASP1
36. Regulation_of_MIRLET7B_on_CCND1_using_N/A: NonActive_CCND1 => Active_CCND1
   inhibitor: Active_MIRLET7B
37. Regulation_of_MCL1_on_BAD_using_Physical Interaction (conformational transition): NonActive_BAD => Active_BAD
   inhibitor: Active_MCL1
38. Regulation_of_BCL2L2_on_BAK1_using_Physical Interaction (conformational transition): NonActive_BAK1 => Active_BAK1
   inhibitor: Active_BCL2L2
39. Regulation_of_CASP7_on_PARP1_using_Proteolytic Processing (degradation): NonActive_PARP1 => Active_PARP1
   inhibitor: Active_CASP7
40. Regulation_of_BAK1_on_BAK1_using_Physical Interaction (conformational transition): NonActive_BAK1 => Active_BAK1
   catalyst: Active_BAK1
41. Regulation_of_EGF_on_EGFR_using_Physical Interaction (conformational transition): NonActive_EGFR => Active_EGFR
   catalyst: Active_EGF
42. Regulation_of_XIAP_on_CASP7_using_Physical Interaction (conformational transition): NonActive_CASP7 => Active_CASP7
   inhibitor: Active_XIAP
43. Regulation_of_ATOH1_on_HES5_using_Physical Interaction (conformational transition): NonActive_HES5 => Active_HES5
   catalyst: Active_ATOH1
44. Regulation_of_HES5_on_ATOH1_using_Physical Interaction (conformational transition): NonActive_ATOH1 => Active_ATOH1
   inhibitor: Active_HES5
45. Regulation_of_BAK1_on_BAX_using_Physical Interaction (conformational transition): NonActive_BAX => Active_BAX
   catalyst: Active_BAK1
46. Regulation_of_PARP1_on_DNA repair_using_Other: DNA repair => DNA repair
   catalyst: Active_PARP1
47. Regulation_of_MIR433_on_FGF20_using_N/A: NonActive_FGF20 => Active_FGF20
   inhibitor: Active_MIR433
48. Regulation_of_MIR16-1_on_CCND1_using_N/A: NonActive_CCND1 => Active_CCND1
   inhibitor: Active_MIR16-1
49. Regulation_of_CDKN2D_on_CDK4_using_Physical Interaction (conformational transition): NonActive_CDK4 => Active_CDK4
   catalyst: Active_CDKN2D
50. Regulation_of_CDKN2A_on_MYC_using_Physical Interaction (conformational transition): NonActive_MYC => Active_MYC
   inhibitor: Active_CDKN2A
51. Regulation_of_TGFB1_on_NOS2_using_Indirect: NonActive_NOS2 => Active_NOS2
   inhibitor: Active_TGFB1
52. Regulation_of_MAPK1_on_CASP9_using_Phosphorylation (phosphorylation): NonActive_CASP9 => Active_CASP9
   inhibitor: Active_MAPK1
53. Regulation_of_CK2_on_SIX1_using_Phosphorylation (phosphorylation): NonActive_SIX1 => Active_SIX1
   inhibitor: Active_Caseine Kinase 2
54. Regulation_of_EGFR_on_MAP2K1_using_Phosphorylation (phosphorylation): NonActive_MAP2K1 => Active_MAP2K1
   catalyst: Active_EGFR
55. Regulation_of_SCF-SKP2_on_CDKN1A_using_Ubiquitination (ubiquitination): NonActive_CDKN1A => Active_CDKN1A
   inhibitor: Active_SCF-SKP2 ubiquitin ligasse
56. Regulation_of_DDB1-CUL4A_on_CDKN1A_using_Ubiquitination (ubiquitination): NonActive_CDKN1A => Active_CDKN1A
   inhibitor: Active_DDB1-CUL4A E3-ubiquitination complex
57. Regulation_of_GABPA_on_TXNRD1_using_N/A: NonActive_TXNRD1 => Active_TXNRD1
   catalyst: Active_GABPA
58. Regulation_of_GABPA_on_TXN_using_N/A: NonActive_TXN => Active_TXN
   catalyst: Active_GABPA
59. Regulation_of_MAPK3_on_GABPA_using_N/A: NonActive_GABPA => Active_GABPA
   catalyst: Active_MAPK3
60. Regulation_of_MAPK1_on_GABPA_using_N/A: NonActive_GABPA => Active_GABPA
   catalyst: Active_MAPK1
61. Regulation_of_TUB_on_MAPK1_using_N/A: NonActive_MAPK1 => Active_MAPK1
   catalyst: Active_TUB
62. Regulation_of_TUB_on_MAPK3_using_N/A: NonActive_MAPK3 => Active_MAPK3
   catalyst: Active_TUB
63. Regulation_of_SHC1_on_FOXO3_using_Phosphorylation (phosphorylation): NonActive_FOXO3 => Active_FOXO3
   inhibitor: Active_SHC1
64. Regulation_of_HRAS_on_SHC1_using_N/A: NonActive_SHC1 => Active_SHC1
   catalyst: Active_HRAS
65. Regulation_of_MAPK3_on_SHC1_using_Phosphorylation (phosphorylation): NonActive_SHC1 => Active_SHC1
   catalyst: Active_MAPK3
66. Regulation_of_BAX_on_ENDOG_using_Indirect: NonActive_ENDOG => Active_ENDOG
   catalyst: Active_BAX